Data on one enzyme class from the literature (BRENDA)
Reaction: UDP-glucose + (20S,22S,25S)-22,25-epoxyfurost-5-ene-3beta,26-diol = UDP + (20S,22S,25S)-22,25-epoxyfurost-5-ene-3beta,26-diol 3-O-beta-D-glucoside
Natural substrates and products in Avena sativa: UDP-glucose + (20S,22S,25S)-22,25-epoxyfurost-5-ene-3beta,26-diol -> UDP + (20S,22S,25S)-22,25-epoxyfurost-5-ene-3beta,26-diol 3-O-beta-D-glucoside (participates in the initiation of sugar chain formation during the biosynthesis of oat saponins: avenacosides A and B) [Kalinowska 1988]
Substrates and products in Avena sativa: UDP-glucose + (20S,22S,25S)-22,25-epoxyfurost-5-ene-3beta,26-diol -> UDP + (20S,22S,25S)-22,25-epoxyfurost-5-ene-3beta,26-diol 3-O-beta-D-glucoside (product: i.e. nuatigenin 3beta-D-monoglucoside) [Kalinowska 1986, Kalinowska 1987]; (25R)-spirost-5-en-3beta-ol + UDP-glucose -> UDP + (25R)-spirost-5-en-3beta-ol 3-O-beta-D-glucoside [Kalinowska 1987]; 20S,22S,25S-spirost-5-ene-3beta,25-diol + UDP-glucose -> UDP + 20S,22S,25S-spirost-5-ene-3beta,25-diol 3-O-beta-D-glucoside [Kalinowska 1987]; (25R)-5alpha-spirostan-3beta-ol + UDP-glucose -> UDP + (25R)-5alpha-spirostan-3beta-ol 3-O-beta-D-glucoside (i.e. tigogenin, at 12% of the activity with nuatigenin) [Kalinowska 1988]; (25R)-5alpha-spirostane-3beta,6alpha-diol + UDP-glucose -> UDP + (25R)-5alpha-spirostane-3beta,6alpha-diol 3-O-beta-D-glucoside (i.e. chlorogenin, at 30% of the activity with nuatigenin) [Kalinowska 1988]; (25R)-spirost-5-en-3beta-ol + UDP-glucose -> UDP + (25R)-spirost-5-en-3beta-ol 3-O-beta-D-glucoside (i.e. diosgenin, at 17% of the activity with nuatigenin) [Kalinowska 1988]; 20S,22S,25S-spirost-5-ene-3beta,25-diol + UDP-glucose -> UDP + 20S,22S,25S-spirost-5-ene-3beta,25-diol 3-O-beta-D-glucoside (i.e. isonuatigenin, at 57% of the activity with nuatigenin) [Kalinowska 1988]; 22S,25S-5alpha-tomatanin-3beta-ol + UDP-glucose -> UDP + 22S,25S-5alpha-tomatanin-3beta-ol 3-O-beta-D-glucoside (i.e. tomatidine, at 57% of the activity with nuatigenin) [Kalinowska 1988]; 22S,25S-solanid-5-enin-3beta-ol + UDP-glucose -> UDP + gamma-chaconine (i.e. solanidine, at 39% of the activity with nuatigenin) [Kalinowska 1988]; androst-5-en-3beta-ol-17-one + UDP-glucose -> UDP + androst-5-en-3beta-ol-17-one 3-O-beta-D-glucoside (i.e. androsterone, at 15% of the activity with nuatigenin) [Kalinowska 1988]; pregn-5-en-3beta-ol-20-one + UDP-glucose -> UDP + pregn-5-en-3beta-ol-20-one 3-O-beta-D-glucoside (i.e. pregnenolone, at 26% of the activity with nuatigenin) [Kalinowska 1988]; UDP-glucose + (20S,22S,25S)-22,25-epoxyfurost-5-ene-3beta,26-diol -> UDP + (20S,22S,25S)-22,25-epoxyfurost-5-ene-3beta,26-diol 3-O-beta-D-glucoside (i.e. nuatigenin, TDPglucose at 8%, ADPglucose at 11%, UDPgalactose at 40% the rate of UDP-glucose; product: i.e. nuatigenin 3beta-D-monoglucoside) [Kalinowska 1988]
Metals and ions in Avena sativa: no stimulation by divalent cations: Ca2+, Mn2+ or Mg2+ [Kalinowska 1986, Kalinowska 1987]
Inhibitors (-) in Avena sativa: Triton X-100 [Kalinowska 1986, Kalinowska 1987, Kalinowska 1988]; Hg2+ [Kalinowska 1987, Kalinowska 1988]; Zn2+ [Kalinowska 1987, Kalinowska 1988]; p-chloromercuribenzoate [Kalinowska 1988]; UDP [Kalinowska 1988]; UMP [Kalinowska 1988]
Localisation in Avena sativa: cytosol (70% of the activity) [Kalinowska 1987]; cytosol [Kalinowska 1988]
Source tissue in Avena sativa: leaf [Kalinowska 1986, Kalinowska 1987, Kalinowska 1988]
Molecular weight in Avena sativa: 58000-62000 Da (gel filtration) [Kalinowska 1988]
pH optimum in Avena sativa: 7.5-8.5 [Kalinowska 1986]; 6.5-8.5 [Kalinowska 1987, Kalinowska 1988]
pH range in Avena sativa: 5.8-8.5 (at pH 5.8 about 50% of activity maximum, at pH 6.5-8.5 activity maximum) [Kalinowska 1987]
Temperature optimum in Avena sativa: 30 °C [Kalinowska 1987, Kalinowska 1988]
Temperature range in Avena sativa: 30-39 °C (at 30°C activity maximum, at 39°C activity is 7times lower than at 30°C) [Kalinowska 1987]
Thermal stability in Avena sativa: 45 °C (unstable) [Kalinowska 1988]
Stability in Avena sativa: 2-mercaptoethanol, 10 mM, improves stability in solution, 35% loss of activity after 24 h at 4°C [Kalinowska 1988]; rather unstable when dissolved in buffer, 65% loss of activity after 24 h at 4°C [Kalinowska 1988]
Storage in Avena sativa: -20°C, cytosolic fraction stable for several months [Kalinowska 1987]; -20°C, in the form of dry acetone powder, stable for several weeks [Kalinowska 1988]
Purification in Avena sativa: partial [Kalinowska 1988]

Enzyme: EC 2.4.1.192: nuatigenin 3beta-glucosyltransferase.
Class: Transferases > Glycosyltransferases > Hexosyltransferases
Synonyms: uridine diphosphoglucose-nuatigenin glucosyltransferase
Protein in Avena sativa: oat [Kalinowska 1986, Kalinowska 1987, Kalinowska 1988]

References:
[Kalinowska 1986] Kalinowska, M.; Wojciechowski, Z.A. Enzymatic synthesis of nuatigenin 3-beta-D-glucoside in oat (Avena sativa) leaves (1986), Phytochemistry, 25, 2525-2529.
[Kalinowska 1987] Kalinowska, M.; Wojciechowski, Z.A. Subcellular localization of UDPG:nuatigenin glucosyltransferase in oat leaves (1987), Phytochemistry, 26, 353-357.
[Kalinowska 1988] Kalinowska, M.; Wojciechowski, Z.A. Substrate specificity of partially purified UDP-glucose:nuatigenin glucosyltransferase from oat leaves (1988), Plant Sci., 55, 239-245.